Kcnq2 mouse PMID:32239694
Organism: Mus musculus
Type: Gene Ontology causal activity model
Gene products: Kcnq2

Activities:
1. activity of Kcnq2 [mutant phenotype: PMID 32239694]
   is causally upstream of or within learning [mutant phenotype: PMID 32239694]
2. activity of Kcnq2 [mutant phenotype: PMID 32239694]
   is causally upstream of or within determination of adult lifespan [mutant phenotype: PMID 32239694]
3. activity of Kcnq2 [mutant phenotype: PMID 32239694]
   is causally upstream of or within cognition [mutant phenotype: PMID 32239694]
4. activity of Kcnq2 [mutant phenotype: PMID 32239694]
   is causally upstream of or within memory [mutant phenotype: PMID 32239694]